UDP-N-acetyl-alpha-D-glucosamine biosynthesis in Shewanella frigidimarina (strain NCIMB 400)

Class: Nucleotide-sugar biosynthesis

Sub-pathway: N-acetyl-alpha-D-glucosamine 1-phosphate from alpha-D-glucosamine 6-phosphate (route II)
Step 2 of 2: Bifunctional protein GlmU, gene glmU (Sfri_4043), UniProt Q07VU6, EC 2.7.7.23, 2.3.1.157
  alpha-D-glucosamine 1-phosphate + acetyl-CoA = N-acetyl-alpha-D-glucosamine 1-phosphate + CoA + H(+) [RHEA:13725]
  N-acetyl-alpha-D-glucosamine 1-phosphate + UTP + H(+) = UDP-N-acetyl-alpha-D-glucosamine + diphosphate [RHEA:13509]
  Cofactors: Mg(2+)
  Location: Cytoplasm
  Evidence for the pathway: by sequence model

Sub-pathway: UDP-N-acetyl-alpha-D-glucosamine from N-acetyl-alpha-D-glucosamine 1-phosphate
Step 1 of 1: Bifunctional protein GlmU, gene glmU (Sfri_4043), UniProt Q07VU6, EC 2.7.7.23, 2.3.1.157
  alpha-D-glucosamine 1-phosphate + acetyl-CoA = N-acetyl-alpha-D-glucosamine 1-phosphate + CoA + H(+) [RHEA:13725]
  N-acetyl-alpha-D-glucosamine 1-phosphate + UTP + H(+) = UDP-N-acetyl-alpha-D-glucosamine + diphosphate [RHEA:13509]
  Cofactors: Mg(2+)
  Location: Cytoplasm
  Evidence for the pathway: by sequence model
